Pathway figure: IFITM3 promotes malignant progression, cancer stemness and chemoresistance of gastric cancer by targeting MET/AKT/FOXO3/c-MYC axis
Paper: IFITM3 promotes malignant progression, cancer stemness and chemoresistance of gastric cancer by targeting MET/AKT/FOXO3/c-MYC axis. Pei-Yi Chu, et al. Cell Biosci. 2022;12:124. PMC9361616, F8
Candidate Homo sapiens genes, from OCR of the figure and alias matching: FOXO3, IFITM3, HGF
Candidate Mus musculus genes, from OCR of the figure and alias matching: Foxo3, Ifitm3, Hgf, Myc

Caption: Cartoon illustration that depicts a model of IFITM3-mediated MET/ AKT/FOXO3/c-MYC cascade signaling pathway. Data presented in this study reveals a new signaling model in which IFITM3 associates with MET and AKT complex, leading to enhanced HGF/MET signaling as well as suppression of FOXO3, consequently resulting in upregulation of c-MYC to promote proliferation, metastasis, cancer stemness and chemoresistance of GC cells
